Reaction: 2,4-dinitrophenyl-S-glutathione + iodide + H(+) = 2,4-dinitroiodobenzene + glutathione
Mass and charge balanced.
Compounds:
- 2,4-dinitrophenyl-S-glutathione (MNXM1101886; chebi:133977), C16H18N5O10S, charge -1, SMILES [NH3+][C@@H](CCC(=O)N[C@@H](CSC1=C([N+](=O)[O-])C=C([N+](=O)[O-])C=C1)C(=O)NCC(=O)[O-])C(=O)[O-]
- iodide (MNXM1371248; chebi:16382), I, charge -1, SMILES [I-]
- H(+) (MNXM1; mnx:PROTON), H, charge 1, SMILES [H+]
- 2,4-dinitroiodobenzene (MNXM34531; chebi:59000), C6H3IN2O4, charge 0, SMILES O=[N+]([O-])C1=CC([N+](=O)[O-])=C(I)C=C1
- glutathione (MNXM490899; chebi:57925), C10H16N3O6S, charge -1, SMILES [NH3+][C@@H](CCC(=O)N[C@@H](CS)C(=O)NCC(=O)[O-])C(=O)[O-]

The same reaction in each source database:
- SABIO-RK: Reduced glutathione + 1-Iodo-2,4-dinitrobenzene = HI + S-(2,4-Dinitrophenyl)glutathione

Names: glutathione transferase
EC numbers: 2.5.1.18 (glutathione transferase)
Source identifiers: SABIO-RK 13497
MetaNetX MNXR132082
